MNXR183772: ferredoxin:protochlorophyllide reductase (ATP-dependent)

Reaction: chlorophyllide a + 2 ADP + 2 Oxidized-ferredoxins + 2 phosphate = 2 ATP + 2 Reduced-ferredoxins + 2 H2O
Not balanced or not checked.
Compounds:
- chlorophyllide a (MNXM1108183; chebi:16900), C35H34MgN4O5, charge 0, SMILES C=CC1=C2C=C3C(C)=C(CC)C4=[N+]3[Mg-2]35N2C(=C1C)C=C1[C@@H](C)[C@H](CCC(=O)O)C(=[N+]13)C1=C2C(=C(C)C(=C4)N25)C(=O)[C@@H]1C(=O)OC
- ADP (MNXM40333; chebi:456216), C10H12N5O10P2, charge -3, SMILES NC1=NC=NC2=C1N=CN2[C@@H]1O[C@H](COP(=O)([O-])OP(=O)([O-])[O-])[C@@H](O)[C@H]1O
- Oxidized-ferredoxins (MNXM588581; seedM:cpd27757), Fe2S2*8, charge 6, SMILES [*][*][Fe+3]1([*][*])S[Fe+3]([*][*])([*][*])S1
- phosphate (MNXM9; chebi:43474), HO4P, charge -2, SMILES [H]OP(=O)([O-])[O-]
- ATP (MNXM3; chebi:30616), C10H12N5O13P3, charge -4, SMILES NC1=NC=NC2=C1N=CN2[C@@H]1O[C@H](COP(=O)([O-])OP(=O)([O-])OP(=O)([O-])[O-])[C@@H](O)[C@H]1O
- Reduced-ferredoxins (MNXM681091; seedM:cpd28082), Fe2S2*8, charge 5, SMILES [*][*][Fe+2]1([*][*])S[Fe+3]([*][*])([*][*])S1
- H2O (WATER; mnx:WATER), H2O, charge 0, SMILES [H]O[H]
EC numbers: 1.3.7.7 (ferredoxin:protochlorophyllide reductase (ATP-dependent))

The same reaction in each source database:
- ModelSEED rxn40962: 2 ADP + 2 Phosphate + Chlorophyllide + 2 Oxidized-ferredoxins = 2 H2O + 2 ATP + 2 Reduced-ferredoxins
